Alkylation, DNA leads to Increase, Heritable mutations in offspring
Key event relationship 23, AOP-Wiki
Upstream event: Alkylation, DNA
Downstream event: Increase, Heritable mutations in offspring

Taxa (evidence): mouse (high), Drosophila melanogaster (moderate)

Part of:
- Alkylation of DNA in male pre-meiotic germ cells leading to heritable mutations (AOP 15)

Description:
Pre-meiotic male germ cells are outside of the blood-testis barrier and thus are exposed if there is systemic distribution. Exposure of pre-meiotic male germ cells to DNA alkylating agents results in DNA alkyl adducts. Replication of DNA with alkyl adducts thus can cause mutations in these cells. Fertilization of an egg by sperm containing mutations causes an increase in the number of mutations that are transmitted to their offspring.

Biological plausibility:
Alkylating agents are prototypical mutagens in laboratory animals. It is established that these agents, especially those chemicals that preferentially cause O-alkylation in DNA, induce heritable mutations. ENU (N-ethyl-N-nitrosourea) is a prototypical agent used to derive offspring with de novo mutations inherited from exposed males (e.g., http://ja.brc.riken.jp/lab/mutants/genedriven.htm). In fact, ENU mutagenicity is a standard bench tool for genetic screens used to identify new mutations associated with a phenotype of interest.
A variety of alkylating agents are positive in the mouse specific locus test demonstrating that they cause heritable mutations in offspring as a result of exposure of pre-meiotic male germ cells. These agents include ENU, methyl nitrosourea (MNU), procarbazine and melphalan. This has been thoroughly reviewed by Marchetti and Wyrobek (2005) and Witt and Bishop (1996). It should be noted that procarbazine and melphalan predominantly cause N-alkyl adducts and yield a weaker response in the specific locus test assay in male pre-meiotic germs (these agents yield higher responses in post-meiotic stages of spermatogenesis).

Empirical evidence:
Dose-response: No study has directly compared alkyl adducts in sperm and mutations in offspring within a single experiment. However, comparisons can be made across experiments. The shape of the dose-response curve for adducts in testes (van Zeeland et al. 1990) and offspring with mutations (using the SLT – described in Favor et al. 1990) are similarly sub-linear, and incidence of adducts exceeds mutations at similar doses. For example, alkyl adducts in spermatogonia of mice exposed to 80 mg/kg bw ENU (van Zeeland et al. 1990) were in the range of approximately 1 in 10E6 nucleotides (range 0.23 to 1.92 x 10E-6). Conversion of the data in the specific locus test to per bp mutation (using exon sizes published in (Russell 2004) reveals a control mutation rate of 8.23 per 10E11 nucleotides, and 1.47 in 10E9 nucleotides for mice treated with 80 mg/kg ENU (from Favor et al. 1990) (see Table I and Figure 2 for summary of data). These are conservative estimates of mutation rate because they only account for functional mutations. However, it is clear that the incidence of adducts is much greater than the increased incidence of offspring with mutations. Moreover, alkyl adducts occur within hours of exposure in spermatogonia (van Zeeland et al. 1990), whereas studies in mice that focus on spermatogonial stem cells wait a minimum of 49 days prior to mating to confirm that this is the phase of spermatogenesis that was affected. Thus, alkylation of DNA occurs prior to the mutations in the offspring supporting temporal concordance of these events. Mutations in the offspring of males exposed to alkylating agents occur in tandem repeat DNA sequences (Dubrova et al. 2008; Vilarino-Guell et al. 2003) and genes associated with visible phenotypic traits in mice (Ehling and Neuhäuser-Klaus 1991; Favor 1986; Russell et al. 1979; Selby et al. 2004). Specific locus mutations in the offspring of males exposed to alkylating agents has also been demonstrated in Drosophila (Tosal et al. 1998) and medaka (fish) (Shima and Shimada 1994). A substantive number of studies have demonstrated inherited mutations caused by exposure to ENU, but data also exist showing increases incidence of mutations in offspring with increasing doses of the two alkylating agents MNU and iPMS (Ehling and Neuhäuser-Klaus 1991; Nagao 1987; Russell et al. 2007; Vilarino-Guell et al. 2003).

Uncertainties and inconsistencies:
As described above, not all alkylating agents cause heritable mutations as a result of mutations arising in spermatogonia. O-alkylation is critical, and the size of the alkyl group is important, with ENU exhibiting an order of magnitude greater response than MNU. Although there are no inconsistencies based on knowledge of the spectrum of adducts expected for specific alkylating agents, the database on which this KER is assessed is nearly exclusively centered on ENU. Moreover, a key data gap includes evidence of the effect of alkylating agents in the offspring of exposed humans.
Very little data are available on exposed humans despite the fact that humans may be exposed to high doses of alkylating agents during chemotherapy. Thus far the evidence has not supported that the cancer treatments pose heritable mutagenic hazards based on assessment of cancer (Madanat-Harjuoja et al., 2011), minisatellite mutations (Tawn et al., 2013) and congenital anomalies (Signorello et al., 2012) in offspring, or minisatellite mutation analysis in sperm ( Zheng et al., 2000; Armour et al., 199). However, cancer therapies are complex combinations of drugs that include agents that generally induce N-alkylation rather than O-alkylation. It has been suggested that the search for human germ cell mutagens has been flawed by lack of appropriate power, focus on the wrong agents, and using the wrong tools (DeMarini, 2012).

Quantitative understanding:
As with mutations arising in sperm, it is established that the levels of O-alkylation must exceed a specific threshold before mutations begin to measurably increase in frequency above controls in the descendants of exposed males [Favor et al. 1990; Russell et al. 1982]. In addition, fractionation of the dose reduces the recovery of mutations, indicating that more of the DNA damage is repaired [Favor et al. 1997]. A quantitative model has not been developed because of insufficient data.

Taxonomic applicability:
That alkylation of DNA causes heritable mutations has been demonstrated specifically in flies, fish, and rodents. However, it is assumed that alkylating agents would act broadly on virtually any DNA sequence, in any organism, in any cell type. Thus, as long as the species has male germ cells, this KER would be relevant to that species.

References:
Armour, J.A., M.H. Brinkworth and A. Kamischke (1999), "Direct analysis by small-pool PCR of MS205 minisatellite mutation rates in sperm after mutagenic therapies", Mutat. Res., 445(1): 73-80.
Demarini, D.M. (2012), "Declaring the existence of human germ-cell mutagens", Environ. Mol. Mutagen., 53(3): 166-172.
Dubrova, Y.E., P. Hickenbotham, C.D. Glen, K. Monger, H.P. Wong and R.C. Barber (2008), "Paternal exposure to ethylnitrosourea results in transgenerational genomic instability in mice", Environ. Mol. Mutagen., 49(4): 308-311.
Ehling, U.H. and A. Neuhäuser-Klaus (1991), "Induction of specific-locus and dominant lethal mutations in male mice by 1-methyl-1-nitrosourea (MNU)", Mutat. Res., 250(1-2): 447-456.
Favor, J. (1986), "The frequency of dominant cataract and recessive specific-locus mutations in mice derived from 80 or 160 mg ethylnitrosourea per kg body weight treated spermatogonia." 'Mutat. Res., 162(1): 69-80.
Favor, J., M. Sund, A. Neuhauser-Klaus and U.H. Ehling (1990), "A dose-response analysis of ethylnitrosourea-induced recessive specific-locus mutations in treated spermatogonia of the mouse", 'Mutat. Res., 231(1): 47-54.
Favor, J., A. Neuhäuser-Klaus, U.H. Ehling, A. Wulff and A.A. van Zeeland (1997), "The effect of the interval between dose applications on the observed specific-locus mutation rate in the mouse following fractionated treatments of spermatogonia with ethylnitrosourea", 'Mutat. Res., 374(2): 193-199.
Lewis, S.E., L.B. Barnett, B.M. Sadler and M.D. Shelby (1991), "ENU mutagenesis in the mouse electrophoretic specific-locus test, 1. Dose-response relationship of electrophoretically-detected mutations arising from mouse spermatogonia treated with ethylnitrosourea", 'Mutat. Res., 249(2): 311-315.
Madanat-Harjuoja, L.M., N. Malila, P. Lähteenmäki, E. Pukkala, J.J. Mulvihill, J.D. Boice Jr and R. Sankila (2010), "Risk of cancer among children of cancer patients - a nationwide study in Finland," Int. J. Cancer, 126(5): 1196-1205.
Marchetti, F. and A.J. Wyrobek (2005), "Mechanisms and consequences of paternally-transmitted chromosomal abnormalities", Birth Defects Res C Embryo Today, 75(2): 112-129.
Nagao, T. (1987), "Frequency of congenital defects and dominant lethals in the offspring of male mice treated with methylnitrosourea", 'Mutat. Res., 177(1): 171-178.
Russell, W.L., E.M. Kelly, P.R. Hunsicker, J.W. Bangham, S.C. Maddux and E.L. Phipps (1979), "Specific-locus test shows ethylnitrosourea to be the most potent mutagen in the mouse", Proc. Natl. Acad. Sci. USA, 76(11): 5818-5819.
Russell, W.L., P.R. Hunsicker, G.D. Raymer, M.H. Steele, K.F. Stelzner and H.M. Thompson HM (1982), "Dose-response curve for ethylnitrosourea-induced specific-locus mutations in mouse spermatogonia", Proc. Natl. Acad. Sci. USA, 79(11): 3589-3591.
Russell, L.B. (2004), "Effects of male germ-cell stage on the frequency, nature, and spectrum of induced specific-locus mutations in the mouse", Genetica, 122(1): 25-36.
Russell, L.B., P.R. Hunsicker and W.L. Russell (2007), "Comparison of the genetic effects of equimolar doses of ENU and MNU: while the chemicals differ dramatically in their mutagenicity in stem-cell spermatogonia, both elicit very high mutation rates in differentiating spermatogonia", 'Mutat. Res., 616(1-2): 181-195.
Selby, P.B., V.S. Earhart, E.M. Garrison and G. Douglas Raymer (2004), "Tests of induction in mice by acute and chronic ionizing radiation and ethylnitrosourea of dominant mutations that cause the more common skeletal anomalies", 'Mutat. Res., 545(1-2): 81-107.
Signorello, L.B., J.J. Mulvihill, D.M. Green, H.M. Munro, M. Stovall, R.E. Weathers, A.C. Mertens, J.A. Whitton, L.L. Robison and J.D. Boice Jr. (2012), "Congenital anomalies in the children of cancer survivors: a report from the childhood cancer survivor study", J. Clin. Oncol., 30(3): 239-245.
Shima, A. and A. Shimada (1994), "The Japanese medaka, Oryzias latipes, as a new model organism for studying environmental germ-cell mutagenesis", Environ. Health Perspect., 102 Suppl 12: 33-35.
Tosal, L., M.A. Comendador and L.M. Sierra (1998), "N-ethyl-N-nitrosourea predominantly induces mutations at AT base pairs in pre-meiotic germ cells of Drosophila males", Mutagenesis, 13(4): 375-380.
Van Zeeland, A.A., A. de Groot and A. Neuhauser-Klaus (1990), "DNA adduct formation in mouse testis by ethylating agents: a comparison with germ cell mutagenesis", 'Mutat. Res., 231(1): 55-62.
Vilarino-Guell, C., A.G. Smith and Y.E. Dubrova (2003), "Germline mutation induction at mouse repeat DNA loci by chemical mutagens", 'Mutat. Res., 526(1-2): 63-73.
Witt, K.L. and J.B. Bishop (1996), "Mutagenicity of anticancer drugs in mammalian germ cells", 'Mutat. Res., 355(1-2): 209-234.
Zheng, N., D.G. Monckton, G. Wilson, F. Hagemeister, R. Chakraborty, T.H. Connor, M.J. Siciliano, M.L. Meistrich (2000), "Frequency of minisatellite repeat number changes at the MS205 locus in human sperm before and after cancer chemotherapy", Environ. Mol. Mutagen., 36(2): 134-145.